Curated chemical-gene interactions, Comparative Toxicogenomics Database
Organism: Homo sapiens

The compound results in decreased activity of protein:
- CYP1A2 (PMID 15916432)

Compound: decan-4-olide (MeSH C109757)
